MNXR167635: reaction in the MetaNetX namespace

Reaction: (11Z,14Z,17Z,20Z,23Z)-hexacosapentaenoyl-CoA + NADP(+) = (2E,11Z,14Z,17Z,20Z,23Z)-hexacosahexaenoyl-CoA + H(+) + NADPH
Mass and charge balanced.

The same reaction in each source database:
- Rhea 39491: (2E,11Z,14Z,17Z,20Z,23Z)-hexacosahexaenoyl-CoA + NADPH + H(+) = (11Z,14Z,17Z,20Z,23Z)-hexacosapentaenoyl-CoA + NADP(+)
